Organism: Homo sapiens

Regulation collected from pathway and interaction resources:
PRKD1 (Serine/threonine-protein kinase D1) activates [this gene product] [PhosphoSite, SIGNOR, iPTMnet; PMID 19520855, 21189263]
Small molecules without a cited paper, each acts on [this gene product]: 30323 [CancerDrugsDB]
Phosphorylation at Ser478 by PRKD1 [PhosphoSite, SIGNOR; PMID 21189263]
Phosphorylation at Ser481 by PRKD1 [PhosphoSite, SIGNOR; PMID 21189263]
Phosphorylation at Ser1121 by PRKD1 [PhosphoSite, SIGNOR; PMID 21189263]
Phosphorylation at Ser1453 by PRKD1 [PhosphoSite, SIGNOR; PMID 21189263]
Binding partners, no direction known: ATOX1 [HINT, HPRD, Lit-BM-17, MPPI; PMID 10497213, 10557326, 12968035, 16573520, 12763797, 17919502]; [this gene product] [HINT, HPRD; PMID 30643139, 11053407]; COMMD1 [HINT, IntAct; PMID 12968035, 17919502]; DCTN4 [HPRD, Lit-BM-17; PMID 16554302]; ZBTB16 [HPRD, Lit-BM-17; PMID 16676348]

Intercellular roles and location: intracellular, receptor, transmembrane

Target: ATP7B
Identifier: P35670
Protein name: Copper-transporting ATPase 2